Type: synthetic organic

Targets:
1. regulator of G-protein signaling 4 [RGS4] (inhibitor, inhibition, selective; pIC50 7.8; human; PMID 22368763)
2. regulator of G-protein signaling 8 [RGS8] (inhibitor, inhibition; pIC50 4.1; human; PMID 22368763)

Ligand: RGS4 inhibitor 11b